Pathway figure: Esc, a compound with potential anticancer properties, promotes apoptosis and inhibits the proliferation of tumor cells
Paper: Therapeutic potential of esculetin in various cancer types (Review). Mengying Liu, et al. Oncol Lett. 2024 Jul;28(1). PMC11106741, F2
Candidate Homo sapiens genes, from OCR of the figure and alias matching: IGF1, KEAP1, STAT3, MTOR, JAK1, JAK2, CTNNB1, SP1, CCND1, HNRNPA1

Caption: Esc, a compound with potential anticancer properties, promotes apoptosis and inhibits the proliferation of tumor cells. These effects are mediated by various molecular mechanisms involving different signaling pathways. In the PI3K/Akt pathway, Esc modulates the upstream molecule, IGF-1, to regulate the PI3K/Akt pathway in gastric cancer cells. Esc also targets downstream mTOR molecules to induce apoptosis and cell cycle arrest. Esc induces G1 phase cell cycle arrest by upregulating Ras, ERK1/2 and p27 KIP8, and activates MAPK signaling to induce apoptosis in colon and bladder cancer cells. Esc also regulates NF-κB in lung cancer cells. Esc activates the ARE pathway in pancreatic cancer cells by disrupting the Nrf2-KEAP1 interaction. Esc decreased Sp1 expression in oral squamous cell carcinoma cells and enhances TRAIL-induced apoptosis in oral cancer cells by upregulating DR5. Esc regulates the JAK/STAT3 pathway in ovarian and laryngeal cancers, leading to decreased expression of MMP2 and MMP9. In the Wnt/β-catenin pathway, Esc downregulates proteins such as c-Myc and cyclin D1, binds directly to β-catenin and inhibits the β-catenin/Tcf complex. Esc binds to hnRNPA1 in endometrial cancer, affecting Bcl-xl expression. These pathways highlight the diverse mechanisms through which Esc inhibits cancer proliferation and suggest its potential as a targeted therapy for various cancer types. Esc, esculetin; ERK, extracellular signal-regulated kinase; JAK, janus kinase; STAT3, signal transducer and activator of transcription-3; Nrf2, nuclear factor erythroid 2-related factor 2; MMP, matrix metalloproteinase; NF-κB, nuclear factor-κB; Sp1, specificity protein 1; DR, death receptor; MEK, mitogen-activated protein kinase kinase; hnRNPA1, heterogeneous nuclear ribonucleoprotein A1
